cocaine (Homo sapiens): relations recorded in Comparative Toxicogenomics Database

cocaine is used to produce benzoic acid; ecgonine methyl ester.